Relations of Homo sapiens ENTPD6 in HumanCyc, through Pathway Commons
The pairs below are inferred automatically from reactions and complexes. Any citations are for those, not for the pair itself.

ENTPD6 catalyses a step that follows the step catalysed by AK3; AK4; DCK [PMID 1406603]; NTPCR [PMID 17291528].
ENTPD6 controls consumption of nucleoside 5'-diphosphate(3-).
ENTPD6 controls production of mononucleotide.